Pathway: L-arginine biosynthesis
Organism: Pectobacterium parmentieri

Class: Amino-acid biosynthesis

Sub-pathway: L-arginine from L-ornithine and carbamoyl phosphate
Step 2 of 3: Argininosuccinate synthase, gene argG (W5S_4608), UniProt P55744, EC 6.3.4.5
  L-citrulline + L-aspartate + ATP = 2-(N(omega)-L-arginino)succinate + AMP + diphosphate + H(+) [RHEA:10932]
  Location: Cytoplasm
  Evidence for the pathway: by sequence model
